6-Phospho-2-dehydro-D-gluconate (cpd00896) in ModelSEED biochemistry

formula C6H8O10P, charge -3, mass 272.0; SMILES O=C([O-])C(=O)[C@@H](O)[C@H](O)[C@H](O)COP(=O)([O-])[O-]; InChIKey ZKUSPPOKDDRMIU-JJYYJPOSSA-K

Synonyms: 2-Dehydro-D-gluconate 6-phosphate; 2-dehydro-6-phospho-D-gluconate; 2-dehydro-D-gluconate 6-phosphate; 2-keto-6-phosphogluconate; 6-O-phosphonato-D-arabino-hex-2-ulosonate; 6-O-phosphonato-D-fructosonate

KEGG C01218; MetaCyc CPD-339; ChEBI 20750; BiGG 6p2dhglcn

Formed in:
- NAD + 6-Phospho-D-gluconate <=> NADH + H+ + 6-Phospho-2-dehydro-D-gluconate (rxn01474, EC 1.1.1.43)
- NADP + 6-Phospho-D-gluconate <=> NADPH + H+ + 6-Phospho-2-dehydro-D-gluconate (rxn01475, EC 1.1.1.43)
- ATP + 2-Dehydro-D-gluconate <=> ADP + H+ + 6-Phospho-2-dehydro-D-gluconate (rxn01921, EC 2.7.1.13)
- ATP + 2-Keto-D-gluconic acid <=> ADP + H+ + 6-Phospho-2-dehydro-D-gluconate (rxn14220)
- 6-Phospho-D-gluconate + NAD-P-OR-NOP <=> H+ + 6-Phospho-2-dehydro-D-gluconate + NADH-P-OR-NOP (rxn16890, EC 1.1.1.43)